frmd8 (ZFIN:ZDB-GENE-090812-5)
GO-CAM causal activity model. Organism: Danio rerio.

Annotated activities:
- frmd8 acts causally upstream of or within negative regulation of Wnt signaling pathway [genetic interaction: PMID 19572019]
- frmd8 acts causally upstream of or within regulation of canonical Wnt signaling pathway [genetic interaction: PMID 19572019]
- frmd8 acts causally upstream of or within anterior/posterior pattern specification [genetic interaction: PMID 19572019]